Equation: D-galactose + O2 = D-galactono-1,5-lactone + H2O2
Participants:
- D-galactose [D-galactopyranose]: CHEBI:4139; formula C6H12O6, charge 0; SMILES OC[C@H]1OC(O)[C@H](O)[C@@H](O)[C@H]1O
- O2 [dioxygen]: CHEBI:15379; formula O2, charge 0; SMILES O=O
- D-galactono-1,5-lactone: CHEBI:15945; formula C6H10O6, charge 0; SMILES O=C1O[C@H](CO)[C@H](O)[C@H](O)[C@H]1O
- H2O2 [hydrogen peroxide]: CHEBI:16240; formula H2O2, charge 0; SMILES OO
Reaction SMILES (left to right): OC[C@H]1OC(O)[C@H](O)[C@@H](O)[C@H]1O.O=O>>O=C1O[C@H](CO)[C@H](O)[C@H](O)[C@H]1O.[H]OO[H]
Status: approved, chemically balanced.

Enzymes curated in Swiss-Prot (2 proteins, 2 organisms):
- Chondrus crispus (Carrageen Irish moss) (Polymorpha crispa): HOX (P93762; experimental; PMID:9111074)
- Microdochium nivale (Pink snow mold) (Lanosa nivalis): MnCO (I1SB12; experimental; PMID:11179980)

Literature: PMID:11179980

Enzyme classification: EC 1.1.3.5, hexose oxidase
Cross-references: MetaCyc RXN-13740
Comment: Published in: Kulys, J., Tetianec, L. and Schneider, P. Specificity and kinetic parameters of recombinant Microdochium nivale carobhydrate oxidase. J. Mol. Catal. B (2001) 13: 95-101
Rhea entry RHEA:59312.
